Possible Homo sapiens genes, matched automatically to the figure's text: TP53, PTEN, MYC, MTOR, P4HA1

Caption: Mitochondrial metabolic reprogramming and cancer. Mitochondrial metabolic reprogramming is one of the characteristics of cancer cells. Activation of oncogenes (e.g. MYC) and inactivation of tumor suppressor genes (e.g. TP53) can promote tumor metabolic reprogramming through multiple pathways, including PI3K/Akt, mTOR, AMPK, and HIF. Metabolic reprogramming includes increased glycolysis under aerobic conditions, weakened oxidative phosphorylation, and changes in lipid and protein metabolism. Metabolites affect the expression of nuclear genes through epigenetic modifications and also affect cancer progression in various ways such as providing nutrient substrates and affecting the tumor microenvironment (TME). Hypoxia is also one of the characteristics of tumor tissue due to the increase in oxygen consumption caused by rapid tumor growth. The HIF pathway is activated at this time, promoting ROS generation and tumor progression via various mechanisms. (Created in Biorender)
Paper: Targeting mitochondrial homeostasis as a cancer treatment strategy: current status and future prospects. Honglin Zhong, et al. Mol Cancer. 2026;25(NA). PMC12918107, F3
Pathway figure: Mitochondrial metabolic reprogramming and cancer
